Possible Homo sapiens genes, matched automatically to the figure's text: CTSL, IGFALS, HMBS

Caption: Protein quality control and autophagy–lysosomal systems (ALS). Myocyte proteins are normally turned over by the activities of the ALS and the ubiquitin–proteasome system (UPS). In CTSL‐deficient myocyte, an accelerated response to pathological stress represents a basis for pathogenic protein accumulations, resulting in exacerbated cardiac hypertrophy, cell dysfunction, and death. This was associated with the defective lysosomal function, leading to an impairment of the autophagy–lysosomal pathway, and ultimately resulting in impaired protein degradation and intracellular homeostatic remodeling. CTSL indicates cathepsin‐L; ROS, reactive oxygen species; ER, endoplasmic reticulum; ub, ubiquitin.
Paper: Cathepsin‐L Ameliorates Cardiac Hypertrophy Through Activation of the Autophagy–Lysosomal Dependent Protein Processing Pathways. Mei Sun, et al. J Am Heart Assoc. 2013 Apr;2(2):e000191. PMC3647266, Figure 8
Pathway figure: Protein quality control and autophagy–lysosomal systems (ALS)
